Triiodothyronine (part 1 of 2)
Rattus norvegicus, Comparative Toxicogenomics Database, MeSH D014284

Triiodothyronine results in increased expression of mRNA:
- Acot1, Acsl5, Aldh3a2, Aqp8, Cep15, Crat, Csad, Ctse, Cyp4a3, Decr2, Dmpk, Ech1, Fabp4, Fabp5, Fads2, Fasn, Fdft1, Fdps, Fpgs, Fxyd2, Gch1, Gpcpd1, Gstt3, Hba-a1, Hbb-b1, Hbg1, Higd1a, Hmgcs1, Idh1, Igfbp2, Insig1, Itpr1, Kif1b, Lpl, Lss, Me1, Minpp1-ps1, Naglt1, Ndufa5, Nrp1, Nsdhl, Nsmf, Nudt7, Ocln, Padi4, Pla2g6, Plin2, Podxl, Pomt1, Retsat, Sc5d, Scd, Sigmar1, Stat5b, Sult2a1, Thrsp (PMID 15953391)
- Abcc5, Aspg, Coq10b, Gpd2, Mmd2, Nr0b2, Pdp2, Serpina6, Slc25a25, Slc38a2, Tex264 (PMID 29357290)
- Gap43, Nrgn, Rarb, Rxrb, Rxrg, Thra (PMID 15708448)
- Arrdc3, Ces2c, Ethe1, Olr59, Slc10a2 (PMID 28299817)
- Cpt1a, Pck1, Pdk4, Ppargc1a, Sirt1 (PMID 23209300)
- Abcb11, Abcg5, Abcg8, Acox1 (PMID 34902352)
- Atp2a2, Myh6, Thrb (PMID 11577024)
- Ccnd1, Ccne1 (PMID 16021636)
- Clu, Inhbb (PMID 7531505)
- Acaca (PMID 1973097)
- Adrb1 (PMID 10217540)
- Bcl3 (PMID 22015988)
- Col10a1 (PMID 16023420)
- Col1a1 (PMID 18031379)
- Dio1 (PMID 18288313)
- Dio2 (PMID 25646720)
- Fgfr1 (PMID 12805413)
- Gh1 (PMID 17928132)
- Gh1 (PMID 10720163)
- Igf1 (PMID 7684602)
- Ldlr (PMID 9071962)
- Nt5e (PMID 15543949)
- Ucp1 (PMID 11742803)
- UGT1A6 (PMID 11299074)

Triiodothyronine results in increased expression of protein:
- Bcl2, Bcl2l1, Ccna2, Ccnd1, Ccne1, Thra (PMID 16021636)
- Gap43, Nrgn (PMID 15708448)
- Adrb1 (PMID 10217540)
- Adrb3 (PMID 8836703)
- Apoa1 (PMID 6816881)
- Cpt1a (PMID 23209300)
- Cyp2e1 (PMID 14631868)
- Fgfr1 (PMID 12805413)
- Gh1 (PMID 22201216)
- Gja1 (PMID 15685554)
- Thrb (PMID 11577024)

Triiodothyronine results in decreased expression of mRNA:
- Gstp3, Hdc, Nnat (PMID 29357290)
- Thra, Thrb (PMID 25646720)
- Acot1 (PMID 28299817)
- Adrb3 (PMID 10217540)
- Cdkn1b (PMID 16021636)
- Cga (PMID 20148560)
- Cyp8b1 (PMID 10393316)
- Myh7 (PMID 11577024)
- Prl (PMID 3734668)
- Srebf1 (PMID 23209300)
- Tshb (PMID 28167136)
- Ugt1a1 (PMID 11299074)

Triiodothyronine results in increased activity of protein:
- Gba1, Ugcg (PMID 9101438)
- Nfkb1, Rela (PMID 15019085)
- Acaca (PMID 1973097)
- Cyp2e1 (PMID 14631868)
- Nt5e (PMID 15543949)
- Thra (PMID 16023420)
- Thrb (PMID 21396401)

Triiodothyronine results in decreased expression of protein:
- Bad, Bax, Casp3, Cdkn1b (PMID 16021636)
- Olig2, Pdgfra (PMID 25200619)
- Adrb3 (PMID 10217540)
- Prl (PMID 3734668)

Triiodothyronine results in decreased activity of protein:
- Aadat, Kyat1 (PMID 32663543)
- Cat (PMID 23391542)
- Cs (PMID 1153425)
- Srebf1 (PMID 23209300)

Triiodothyronine results in increased secretion of protein:
- Igf1 (PMID 7684602)
- Prl (PMID 17615682)

Triiodothyronine affects the expression of mRNA:
- Mb (PMID 25098716)
- Ttn (PMID 18096819)

Triiodothyronine binds to protein:
- P4hb (PMID 17928132)
- Thrb (PMID 8137729)

Triiodothyronine results in increased phosphorylation of protein:
- Akt1 (PMID 16021636)

Interactions in context:
- [BMS201038 co-treated with Triiodothyronine] results in increased expression of ABCB11 mRNA (PMID 34902352)
- [BMS201038 co-treated with Triiodothyronine] results in increased expression of ABCG5 mRNA (PMID 34902352)
- [BMS201038 co-treated with Triiodothyronine] results in increased expression of ABCG8 mRNA (PMID 34902352)
- Triiodothyronine inhibits the reaction [Streptozocin results in decreased activity of ACACA protein] (PMID 1973097)
- Triiodothyronine inhibits the reaction [Streptozocin results in decreased expression of ACACA mRNA] (PMID 1973097)
- Triiodothyronine results in increased expression of and results in increased activity of ACE protein (PMID 1659346)
- [BMS201038 co-treated with Triiodothyronine] results in increased expression of ACOX1 mRNA (PMID 34902352)
- Amiodarone inhibits the reaction [Triiodothyronine results in decreased expression of ADRB3 protein] (PMID 10217540)
- 2-(4-morpholinyl)-8-phenyl-4H-1-benzopyran-4-one inhibits the reaction [Triiodothyronine results in increased phosphorylation of AKT1 protein] (PMID 18096819)
- AKT1 protein affects the reaction [Triiodothyronine affects the expression of TTN mRNA] (PMID 18096819)
- Triiodothyronine inhibits the reaction [[Cadmium Chloride results in increased abundance of Cadmium] which results in decreased phosphorylation of AKT1 protein] (PMID 36868496)
- Triiodothyronine affects the reaction [Propylthiouracil affects the expression of AMH mRNA] (PMID 7819453)
- Triiodothyronine results in increased expression of [APOE protein co-treated with APOA4 protein] (PMID 6816881)
- Triiodothyronine inhibits the reaction [[Cadmium Chloride results in increased abundance of Cadmium] which results in increased expression of APP protein modified form] (PMID 36868496)
- THRB protein promotes the reaction [Triiodothyronine results in increased expression of ATP2A2 mRNA] (PMID 11577024)
- Triiodothyronine inhibits the reaction [Phenylephrine results in decreased expression of ATP2A2 mRNA] (PMID 11577024)
- [AVP protein co-treated with Norepinephrine] inhibits the reaction [Triiodothyronine inhibits the reaction [EGF protein results in decreased expression of UCP1 mRNA]] (PMID 11742803)
- [AVP protein co-treated with Norepinephrine] inhibits the reaction [Triiodothyronine promotes the reaction [FGF1 protein results in increased expression of UCP1 mRNA]] (PMID 11742803)
- [AVP protein co-treated with Norepinephrine] inhibits the reaction [Triiodothyronine promotes the reaction [FGF2 protein results in increased expression of UCP1 mRNA]] (PMID 11742803)
- [AVP protein co-treated with Norepinephrine] inhibits the reaction [Triiodothyronine results in increased expression of UCP1 mRNA] (PMID 11742803)
- AVP protein inhibits the reaction [Triiodothyronine inhibits the reaction [EGF protein results in decreased expression of UCP1 mRNA]] (PMID 11742803)
- AVP protein inhibits the reaction [Triiodothyronine promotes the reaction [FGF1 protein results in increased expression of UCP1 mRNA]] (PMID 11742803)
- AVP protein inhibits the reaction [Triiodothyronine promotes the reaction [FGF2 protein results in increased expression of UCP1 mRNA]] (PMID 11742803)
- AVP protein inhibits the reaction [Triiodothyronine results in increased expression of UCP1 mRNA] (PMID 11742803)
- [EGF protein co-treated with AVP protein co-treated with Norepinephrine co-treated with Triiodothyronine] results in decreased expression of UCP1 mRNA (PMID 11742803)
- [FGF1 protein co-treated with AVP protein co-treated with Norepinephrine co-treated with Triiodothyronine] results in decreased expression of UCP1 mRNA (PMID 11742803)
- Triiodothyronine inhibits the reaction [[Cadmium Chloride results in increased abundance of Cadmium] which results in increased expression of BACE1 protein] (PMID 36868496)
- gadolinium chloride inhibits the reaction [[Triiodothyronine co-treated with Hexachlorocyclohexane] results in decreased activity of CAT protein] (PMID 12516873)
- Resveratrol inhibits the reaction [Triiodothyronine results in decreased activity of CAT protein] (PMID 23391542)
- [Triiodothyronine co-treated with Hexachlorocyclohexane] results in decreased activity of CAT protein (PMID 12516873)
- Phenelzine inhibits the reaction [Triiodothyronine results in decreased expression of CGA mRNA] (PMID 20148560)
- Triiodothyronine inhibits the reaction [Phenelzine results in increased expression of CGA mRNA] (PMID 20148560)
- ciglitazone inhibits the reaction [Triiodothyronine results in increased expression of COL10A1 mRNA] (PMID 16023420)
- Troglitazone inhibits the reaction [Triiodothyronine results in increased expression of COL10A1 mRNA] (PMID 16023420)
- Triiodothyronine promotes the reaction [TGFB1 protein results in increased expression of COL1A1 mRNA] (PMID 18031379)
- [BMS201038 co-treated with Triiodothyronine] results in increased expression of CPT1A mRNA (PMID 34902352)
- Resveratrol promotes the reaction [Triiodothyronine results in increased expression of CPT1A mRNA] (PMID 23209300)
- SIRT1 protein affects the reaction [Triiodothyronine results in increased expression of CPT1A mRNA] (PMID 23209300)
- SIRT1 protein affects the reaction [Triiodothyronine results in increased expression of CPT1A protein] (PMID 23209300)
- Triiodothyronine promotes the reaction [[Oleic Acid co-treated with Palmitic Acid] results in increased expression of CPT1A mRNA] (PMID 25048947)
- Arsenic affects the reaction [Triiodothyronine results in increased expression of DIO1 mRNA] (PMID 18288313)
- DIO1 protein affects the metabolism of Triiodothyronine (PMID 15254343)
- Pentachlorophenol inhibits the reaction [Triiodothyronine results in increased expression of DIO1 mRNA] (PMID 24001430)
- DIO2 protein results in increased chemical synthesis of Triiodothyronine (PMID 17615150)
- Triiodothyronine inhibits the reaction [EGF protein results in decreased expression of UCP1 mRNA] (PMID 11742803)
- [Arsenic co-treated with Estradiol co-treated with Triiodothyronine] results in decreased expression of ESR2 mRNA (PMID 27338438)
- [bisphenol A co-treated with Estradiol co-treated with Triiodothyronine] results in increased expression of ESR2 mRNA (PMID 27338438)
- [bisphenol A co-treated with Zearalenone co-treated with Arsenic co-treated with enzacamene co-treated with Estradiol co-treated with Triiodothyronine] results in decreased expression of ESR2 mRNA (PMID 27338438)
- [bisphenol A results in increased susceptibility to [Estradiol co-treated with Triiodothyronine]] which results in increased expression of ESR2 mRNA (PMID 27338438)
- [enzacamene co-treated with Estradiol co-treated with Triiodothyronine] affects the expression of ESR2 mRNA (PMID 27338438)
- [Estradiol co-treated with Triiodothyronine] inhibits the reaction [bisphenol A results in decreased expression of ESR2 mRNA] (PMID 27338438)
- [Estradiol co-treated with Triiodothyronine] promotes the reaction [Zearalenone results in decreased expression of ESR2 mRNA] (PMID 27338438)
- [Zearalenone co-treated with Estradiol co-treated with Triiodothyronine] results in decreased expression of ESR2 mRNA (PMID 27338438)
- [Zearalenone results in increased susceptibility to [Estradiol co-treated with Triiodothyronine]] which results in decreased expression of ESR2 mRNA (PMID 27338438)
- Triiodothyronine promotes the reaction [FGF1 protein results in increased expression of UCP1 mRNA] (PMID 11742803)
- Triiodothyronine promotes the reaction [FGF2 protein promotes the reaction [FGFR1 protein results in increased phosphorylation of FGFR1 protein]] (PMID 12805413)
- Triiodothyronine promotes the reaction [FGF2 protein results in increased expression of UCP1 mRNA] (PMID 11742803)
- Triiodothyronine promotes the reaction [FGF2 protein results in increased phosphorylation of and results in increased activity of MAPK1 protein] (PMID 12805413)
- Triiodothyronine promotes the reaction [FGF2 protein results in increased phosphorylation of and results in increased activity of MAPK3 protein] (PMID 12805413)
- Cycloheximide inhibits the reaction [Triiodothyronine results in increased expression of FGFR1 mRNA] (PMID 12805413)
- Dactinomycin inhibits the reaction [Triiodothyronine results in increased expression of FGFR1 mRNA] (PMID 12805413)
- FSHB protein promotes the reaction [Triiodothyronine results in increased expression of INHBB mRNA] (PMID 7531505)
- Triiodothyronine promotes the reaction [FSHB protein results in increased expression of INHBB mRNA] (PMID 7531505)
- bisphenol A promotes the reaction [Triiodothyronine results in increased expression of and results in increased secretion of GH protein] (PMID 17928132)
- P4HB protein inhibits the reaction [Triiodothyronine results in increased expression of and results in increased secretion of GH protein] (PMID 17928132)
- P4HB protein inhibits the reaction [Triiodothyronine results in increased expression of GH mRNA] (PMID 17928132)
- Triiodothyronine results in increased expression of and results in increased secretion of GH protein (PMID 17928132)
- Alitretinoin promotes the reaction [Triiodothyronine results in increased expression of GH1 mRNA] (PMID 10720163)
- Amiodarone inhibits the reaction [Triiodothyronine results in increased expression of GH1 mRNA] (PMID 2910914)
- Butyric Acid inhibits the reaction [Triiodothyronine results in increased expression of GH1 mRNA] (PMID 2211641)
- Dexamethasone promotes the reaction [Triiodothyronine results in increased expression of GH1 mRNA] (PMID 15240998)
- Edetic Acid promotes the reaction [Triiodothyronine results in increased expression of GH1 mRNA] (PMID 10720163)
- P4HB protein inhibits the reaction [Triiodothyronine results in increased expression of GH1 mRNA] (PMID 22201216)
- P4HB protein inhibits the reaction [Triiodothyronine results in increased expression of GH1 protein] (PMID 22201216)
- Pentetic Acid promotes the reaction [Alitretinoin promotes the reaction [Triiodothyronine results in increased expression of GH1 mRNA]] (PMID 10720163)
- Pentetic Acid promotes the reaction [Tretinoin promotes the reaction [Triiodothyronine results in increased expression of GH1 mRNA]] (PMID 10720163)
- Pentetic Acid promotes the reaction [Triiodothyronine promotes the reaction [Alitretinoin results in increased expression of GH1 mRNA]] (PMID 10720163)
- Pentetic Acid promotes the reaction [Triiodothyronine promotes the reaction [Tretinoin results in increased expression of GH1 mRNA]] (PMID 10720163)
- Pentetic Acid promotes the reaction [Triiodothyronine results in increased expression of GH1 mRNA] (PMID 10720163)
- Polybrominated Biphenyls analog inhibits the reaction [Triiodothyronine results in increased expression of GH1 mRNA] (PMID 22201216)
- Polybrominated Biphenyls analog inhibits the reaction [Triiodothyronine results in increased expression of GH1 protein] (PMID 22201216)
- Tretinoin promotes the reaction [Triiodothyronine results in increased expression of GH1 mRNA] (PMID 10720163)
- Triiodothyronine promotes the reaction [Alitretinoin results in increased expression of GH1 mRNA] (PMID 10720163)
- Triiodothyronine promotes the reaction [Tretinoin results in increased expression of GH1 mRNA] (PMID 10720163)
- Zinc inhibits the reaction [Pentetic Acid promotes the reaction [Alitretinoin promotes the reaction [Triiodothyronine results in increased expression of GH1 mRNA]]] (PMID 10720163)
- Zinc inhibits the reaction [Pentetic Acid promotes the reaction [Tretinoin promotes the reaction [Triiodothyronine results in increased expression of GH1 mRNA]]] (PMID 10720163)
- Zinc inhibits the reaction [Pentetic Acid promotes the reaction [Triiodothyronine promotes the reaction [Alitretinoin results in increased expression of GH1 mRNA]]] (PMID 10720163)
- Zinc inhibits the reaction [Pentetic Acid promotes the reaction [Triiodothyronine promotes the reaction [Tretinoin results in increased expression of GH1 mRNA]]] (PMID 10720163)
- Zinc inhibits the reaction [Pentetic Acid promotes the reaction [Triiodothyronine results in increased expression of GH1 mRNA]] (PMID 10720163)
- Triiodothyronine promotes the reaction [Dexamethasone results in increased expression of GHRH mRNA] (PMID 17090972)
- Triiodothyronine inhibits the reaction [BMS201038 results in increased expression of GPT protein] (PMID 34902352)
- Triiodothyronine inhibits the reaction [[Cadmium Chloride results in increased abundance of Cadmium] which results in decreased expression of GPX3 protein] (PMID 36868496)
- Triiodothyronine inhibits the reaction [[Cadmium Chloride results in increased abundance of Cadmium] which results in decreased phosphorylation of GSK3B protein] (PMID 36868496)
- Triiodothyronine inhibits the reaction [goitrin results in increased expression of GSTA2 protein] (PMID 7532609)
- Triiodothyronine inhibits the reaction [goitrin results in increased expression of GSTP1 protein] (PMID 7532609)
- Triiodothyronine inhibits the reaction [[Cadmium Chloride results in increased abundance of Cadmium] which results in decreased expression of HMOX1 protein] (PMID 36868496)
- Estradiol inhibits the reaction [Triiodothyronine results in increased expression of IGF1 mRNA] (PMID 7684602)
- Estradiol inhibits the reaction [Triiodothyronine results in increased secretion of IGF1 protein] (PMID 7684602)
- Triiodothyronine inhibits the reaction [[Cadmium Chloride results in increased abundance of Cadmium] which results in increased expression of IL1B protein] (PMID 36868496)
- Triiodothyronine inhibits the reaction [Propylthiouracil results in increased expression of IL1B protein] (PMID 29796989)
- Triiodothyronine inhibits the reaction [[Cadmium Chloride results in increased abundance of Cadmium] which results in increased expression of IL6 protein] (PMID 36868496)
- Triiodothyronine inhibits the reaction [Propylthiouracil results in increased expression of IL6 mRNA] (PMID 29796989)
- Triiodothyronine inhibits the reaction [Amiodarone results in decreased expression of LDLR protein] (PMID 9071962)
- Triiodothyronine inhibits the reaction [[Cadmium Chloride results in increased abundance of Cadmium] which results in increased expression of and results in increased phosphorylation of MAPT protein] (PMID 36868496)
- Triiodothyronine inhibits the reaction [TGFB1 protein results in increased secretion of MMP2 protein] (PMID 18031379)
- [Triiodothyronine co-treated with Hexachlorocyclohexane] results in increased activity of MPO protein (PMID 7503757)
- S100A6 protein inhibits the reaction [Triiodothyronine results in increased expression of MYH6 mRNA] (PMID 15652358)
- Triiodothyronine inhibits the reaction [Phenylephrine results in decreased expression of MYH6 mRNA] (PMID 11577024)
- Triiodothyronine inhibits the reaction [Phenylephrine results in increased expression of MYH7 mRNA] (PMID 11577024)
- Triiodothyronine inhibits the reaction [[Cadmium Chloride results in increased abundance of Cadmium] which results in decreased expression of NFE2L2 protein] (PMID 36868496)
- Hexachlorocyclohexane affects the reaction [Triiodothyronine results in increased activity of NFKB1 protein] (PMID 15019085)
- Triiodothyronine inhibits the reaction [Propylthiouracil results in decreased expression of and results in decreased phosphorylation of NRGN protein] (PMID 29796989)
- Triiodothyronine inhibits the reaction [Propylthiouracil results in decreased expression of NRGN mRNA] (PMID 29796989)
- 4-OH-2',3,3',4',5'-pentachlorobiphenyl inhibits the reaction [Triiodothyronine binds to P4HB protein] (PMID 19374345)
- bisphenol A inhibits the reaction [Triiodothyronine binds to P4HB protein] (PMID 17928132, 18515855)
- Polychlorinated Biphenyls metabolite inhibits the reaction [Triiodothyronine binds to P4HB protein] (PMID 19374345)
- SIRT1 protein affects the reaction [Triiodothyronine results in increased expression of PCK1 mRNA] (PMID 23209300)
- Resveratrol promotes the reaction [Triiodothyronine results in increased expression of PDK4 mRNA] (PMID 23209300)
- SIRT1 protein affects the reaction [Triiodothyronine results in increased expression of PDK4 mRNA] (PMID 23209300)
- [GW 7647 results in increased activity of PPARA protein] promotes the reaction [Phenobarbital results in increased degradation of Triiodothyronine] (PMID 19631232)
- [pirinixic acid results in increased activity of PPARA protein] promotes the reaction [Phenobarbital results in increased degradation of Triiodothyronine] (PMID 19631232)
- [Triiodothyronine co-treated with Oleic Acid co-treated with Palmitic Acid] results in decreased expression of PPARA mRNA (PMID 25048947)
- Triiodothyronine inhibits the reaction [[Oleic Acid co-treated with Palmitic Acid] results in increased expression of PPARG mRNA] (PMID 25048947)
- bisphenol A inhibits the reaction [Triiodothyronine results in increased secretion of PRL protein] (PMID 17615682)
- Chlorodiphenyl (54% Chlorine) promotes the reaction [Triiodothyronine results in increased secretion of PRL protein] (PMID 17615682)
- Hexachlorocyclohexane affects the reaction [Triiodothyronine results in increased activity of RELA protein] (PMID 15019085)
- SIRT1 protein affects the reaction [Triiodothyronine results in decreased activity of SREBF1 protein] (PMID 23209300)
- SIRT1 protein affects the reaction [Triiodothyronine results in decreased expression of SREBF1 mRNA] (PMID 23209300)
- SIRT1 protein affects the susceptibility to Triiodothyronine (PMID 23209300)
- [Triiodothyronine co-treated with Fructose] results in increased expression of SLC2A5 mRNA (PMID 17485832)
- [bisphenol A co-treated with Estradiol co-treated with Triiodothyronine] results in increased expression of THRA mRNA (PMID 27993100)
- [bisphenol A co-treated with Triiodothyronine] results in increased expression of THRA mRNA (PMID 27993100)
- Polybrominated Biphenyls inhibits the reaction [Triiodothyronine results in increased activity of THRA protein] (PMID 21396401)
- Polybrominated Biphenyls metabolite inhibits the reaction [Triiodothyronine binds to THRA protein] (PMID 24076165)
- THRA protein alternative form affects the reaction [Triiodothyronine promotes the reaction [Thiazolidinediones results in increased expression of UCP2]] (PMID 12588052)
- Triiodothyronine binds to and results in increased activity of THRA protein (PMID 24076165)
- Triiodothyronine inhibits the reaction [Propylthiouracil results in decreased expression of THRA mRNA] (PMID 29796989)
- [bisphenol A co-treated with Estradiol co-treated with Triiodothyronine] results in increased expression of THRB mRNA (PMID 27993100)
- [bisphenol A co-treated with Triiodothyronine] results in increased expression of THRB mRNA (PMID 27993100)
- Butyric Acid inhibits the reaction [Triiodothyronine results in increased expression of THRB mRNA] (PMID 2211641)
- desethylamiodarone inhibits the reaction [Triiodothyronine binds to THRB protein] (PMID 8137729)
- Polybrominated Biphenyls inhibits the reaction [Triiodothyronine results in increased activity of THRB protein] (PMID 21396401)
- THRB protein alternative form affects the reaction [Triiodothyronine promotes the reaction [Thiazolidinediones results in increased expression of UCP2]] (PMID 12588052)
- Triiodothyronine inhibits the reaction [Phenylephrine results in decreased expression of THRB mRNA] (PMID 11577024)
- Triiodothyronine inhibits the reaction [Phenylephrine results in decreased expression of THRB protein] (PMID 11577024)
- Triiodothyronine inhibits the reaction [Amiodarone results in increased expression of THRSP mRNA] (PMID 2721112)
- Hexachlorocyclohexane inhibits the reaction [Triiodothyronine results in increased expression of TNF protein] (PMID 15019085)
- [Triiodothyronine co-treated with Hexachlorocyclohexane] results in increased expression of TNF mRNA (PMID 15019085)
- [Triiodothyronine co-treated with Hexachlorocyclohexane] results in increased expression of TNF protein (PMID 15019085)
- Triiodothyronine inhibits the reaction [[Cadmium Chloride results in increased abundance of Cadmium] which results in increased expression of TNF protein] (PMID 36868496)
- Triiodothyronine inhibits the reaction [Propylthiouracil results in increased expression of TNF mRNA] (PMID 29796989)
- 2-(4-morpholinyl)-8-phenyl-4H-1-benzopyran-4-one inhibits the reaction [Triiodothyronine affects the expression of TTN mRNA] (PMID 18096819)
- [Triiodothyronine co-treated with Norepinephrine] results in increased expression of UCP1 mRNA (PMID 11742803)
- Triiodothyronine promotes the reaction [Bezafibrate results in increased expression of UCP2 mRNA] (PMID 12588052)
- Triiodothyronine promotes the reaction [carboprostacyclin results in increased expression of UCP2 mRNA] (PMID 12588052)
- Triiodothyronine promotes the reaction [darglitazone results in increased expression of UCP2 mRNA] (PMID 12588052)
- Triiodothyronine promotes the reaction [[Oleic Acid co-treated with Palmitic Acid] results in increased expression of UCP2 mRNA] (PMID 25048947)
- Triiodothyronine promotes the reaction [[Oleic Acid co-treated with Palmitic Acid] results in increased expression of UCP2 protein] (PMID 25048947)
- Vitamin A inhibits the reaction [Triiodothyronine results in decreased expression of UGT1A1 mRNA] (PMID 11299074)
- Vitamin A inhibits the reaction [Triiodothyronine results in increased expression of UGT1A6 mRNA] (PMID 11299074)

Effects on cell and tissue processes:
- Triiodothyronine affects the reaction [Dexamethasone results in increased cell differentiation], in Skull, Cells, Cultured (PMID 7654470)
- bitertanol inhibits the reaction [Triiodothyronine results in increased cell population proliferation], in Pituitary Gland, Cell Line, Tumor (PMID 25684042)
- cypermethrin inhibits the reaction [Triiodothyronine results in increased cell population proliferation], in Pituitary Gland, Cell Line, Tumor (PMID 25684042)
- fluvalinate analog inhibits the reaction [Triiodothyronine results in increased cell population proliferation], in Pituitary Gland, Cell Line, Tumor (PMID 25684042)
- perfluorohexanesulfonic acid affects the reaction [Triiodothyronine results in increased cell population proliferation], in Pituitary Gland, Cell Line (PMID 23539207)
- perfluoro-n-nonanoic acid inhibits the reaction [Triiodothyronine results in increased cell population proliferation], in Pituitary Gland, Cell Line (PMID 23539207)
- perfluorooctane sulfonic acid inhibits the reaction [Triiodothyronine results in increased cell population proliferation], in Pituitary Gland, Cell Line (PMID 23539207)
- perfluoroundecanoic acid inhibits the reaction [Triiodothyronine results in increased cell population proliferation], in Pituitary Gland, Cell Line (PMID 23539207)
- propiconazole inhibits the reaction [Triiodothyronine results in increased cell population proliferation], in Pituitary Gland, Cell Line, Tumor (PMID 25684042)
- [prothioconazole co-treated with terbutylazine co-treated with bitertanol co-treated with cypermethrin co-treated with Malathion] inhibits the reaction [Triiodothyronine results in increased cell population proliferation], in Pituitary Gland, Cell Line, Tumor (PMID 25684042)
- [prothioconazole co-treated with terbutylazine co-treated with cypermethrin co-treated with Malathion] promotes the reaction [Triiodothyronine results in increased cell population proliferation], in Pituitary Gland, Cell Line, Tumor (PMID 25684042)
- prothioconazole inhibits the reaction [Triiodothyronine results in increased cell population proliferation], in Pituitary Gland, Cell Line, Tumor (PMID 25684042)
- tetrabromobisphenol A analog affects the reaction [Triiodothyronine results in increased cell population proliferation], in Pituitary Gland, Cell Line, Tumor (PMID 33095664)
- tetrabromobisphenol A promotes the reaction [Triiodothyronine results in increased cell population proliferation], in Pituitary Gland, Cell Line, Tumor (PMID 33095664)
